# hsa-miR-105-3p

Organism: Homo sapiens
Source: miRTarBase
Content: experimentally tested microRNA to target interactions; genes are those of the organism named

Repressed targets with strong evidence (2):
- PTEN (phosphatase and tensin homolog): Luciferase reporter assay, Western blotting (site GCACACAAAAAAAAGACAUUUGA); PMID 33936365
- ZNRF2 (zinc and ring finger 2): Immunoprecipitaion (IP), Luciferase reporter assay, qRT-PCR, Western blotting (site CCAGGCAGUUCUCUCACAUUUGG); PMID 33846814

Weak evidence from HITS-CLIP, PMID 23824327 (1):
CBLN2

Weak evidence from PAR-CLIP, PMID 21572407 (1):
- GOLIM4 (golgi integral membrane protein 4)

Weak evidence from PAR-CLIP, PMID 23592263 (1):
UHMK1
